SynGO synapse annotation of Grid2
Organism: Rattus norvegicus
Type: Gene Ontology causal activity model
Rationale: Immunogold EM localization of GluR delta-2 subunit at the postsynaptic side of parallel fiber synapses onto dendritic spines of Purkinje cells. Note, the antibody also detects delta-1 subunits. 6/12/2017 Pim - The authors state that the antibody does not distinguish between GluD1 and GluD2. Howerver, for other reasons the authors conclude that the staining in the figures represent GluD2 protein: "The antibody used here recognizes the δ1 receptor as well as the δ2 receptor (Mayat et al., 1995). To assess the extent to which the δ1 receptor had contributed to the present pattern of immunolabeling, we processed the cerebellar sections together with hippocampal sections from the same animals. In situhybridization analyses have shown that, although the hippocampus does not contain detectable levels of δ2 subunit mRNA (Araki et al., 1993;Lomeli et al., 1993), it is the brain structure that is richest in δ1 mRNA (Lomeli et al., 1993). The very weak labeling obtained by the δ receptor antibody in synapses of coprocessed hippocampal sections suggests that the labeling in the cerebellum is attributable primarily to the presence of the δ2 receptor. This would agree with previous observations based on other approaches (Mayat et al., 1995). In the remaining Discussion, the labeling will be considered to reflect the δ2 receptor distribution." I allow annotation to GluD2 protein based on author and expert intent.. Experimental description: Male Wistar rats (...) were anesthetized with sodium pentobarbital ... (p.834)
Gene products: Grid2

Annotated activities:
1. activity of Grid2 [electron microscopy, immunodetection assay: PMID 8987804]
   occurs in: postsynaptic density membrane (part of glutamatergic synapse (part of cerebellum)) [PMID 8987804]

2. activity of Grid2 [electron microscopy, immunodetection assay: PMID 8987804]
   occurs in: postsynaptic density membrane (part of parallel fiber to Purkinje cell synapse) [PMID 8987804]